Pathway figure: Molecular mechanism of GP treatment mediating oxidative stress in mice with depression-like behavior via the Six3os1/Fezf1/AKT
Paper: Geniposide Alleviates Oxidative Stress of Mice With Depression-Like Behaviors by Upregulating Six3os1. Tianyu Zou, et al. Front Cell Dev Biol. 2020;8:553728. PMC7642041, FIGURE 7
Automatic matches of the figure's words to Homo sapiens gene names (unchecked): AKT2, AKT3, AKT1, FEZF1

Caption: The molecular mechanism of GP treatment mediating oxidative stress in mice with depression-like behavior via the Six3os1/Fezf1/AKT. In CUMS-induced mice, miR-511-3p targets and inhibits Fezf1, thus stimulating oxidative stress of neurons. After GP treatment, Six3os1 expression is upregulated, which increases Fezf1 expression by binding to miR-511-3p and then activates AKT signaling pathway, thus alleviating oxidative stress in mice with depression-like behavior.
